MNXR166866: reaction in the MetaNetX namespace

Reaction: 1-octadecanoyl-2-acyl-sn-glycero-3-phospho-1D-myo-inositol (MNXM101308) + CoA (MNXM727276) = octadecanoyl-CoA (MNXM1104352) + a 2-acyl-sn-glycero-3-phospho-D-myo-inositol (MNXM1400)
Not balanced or not checked.
Compounds:
- 1-octadecanoyl-2-acyl-sn-glycero-3-phospho-1D-myo-inositol (MNXM101308; chebi:65055), C28H51O13P*, charge -1, SMILES [*]C(=O)O[C@H](COC(=O)CCCCCCCCCCCCCCCCC)COP(=O)([O-])O[C@@H]1[C@H](O)[C@H](O)[C@@H](O)[C@H](O)[C@H]1O
- CoA (MNXM727276; chebi:57287), C21H32N7O16P3S, charge -4, SMILES CC(C)(COP(=O)([O-])OP(=O)([O-])OC[C@H]1O[C@@H](N2C=NC3=C2N=CN=C3N)[C@H](O)[C@@H]1OP(=O)([O-])[O-])[C@@H](O)C(=O)NCCC(=O)NCCS
- octadecanoyl-CoA (MNXM1104352; chebi:57394), C39H66N7O17P3S, charge -4, SMILES CCCCCCCCCCCCCCCCCC(=O)SCCNC(=O)CCNC(=O)[C@H](O)C(C)(C)COP(=O)([O-])OP(=O)([O-])OC[C@H]1O[C@@H](N2C=NC3=C2N=CN=C3N)[C@H](O)[C@@H]1OP(=O)([O-])[O-]
- a 2-acyl-sn-glycero-3-phospho-D-myo-inositol (MNXM1400; chebi:64872), C10H17O12P*, charge -1, SMILES [*]C(=O)O[C@H](CO)COP(=O)([O-])O[C@@H]1[C@H](O)[C@H](O)[C@@H](O)[C@H](O)[C@H]1O

The same reaction in each source database:
- Rhea 43964: a 2-acyl-sn-glycero-3-phospho-D-myo-inositol + octadecanoyl-CoA = 1-octadecanoyl-2-acyl-sn-glycero-3-phospho-1D-myo-inositol + CoA
